Regulator: SETD1B
Type: protein
Organism: Homo sapiens
Identifier: Q9UPS6
Protein name: Histone-lysine N-methyltransferase SETD1B

Targets:
- SETD1B is a component of MLL/SET subcomplex (complex). PMID 24680668
- SETD1B down-regulates the activity of H3-3A by methylation at Lys5. PMID 32546568
- SETD1B down-regulates the activity of H3-4 by methylation at Lys5. PMID 32546567
- SETD1B down-regulates the activity of H3C1 by methylation at Lys5. PMID 32546566